# NECA
Type: synthetic organic

Targets:
1. A1 receptor [Adora1] (agonist, non-selective; pKi 8.3; rat)
2. A1 receptor [ADORA1] (agonist, full agonist; pKi 5.3-8.2; human; PMID 7798201, 9920910, 8300561, 15476669, 14662005)
3. A2A receptor [Adora2a] (agonist, non-selective; pKi 8.0; rat)
4. A2A receptor [ADORA2A] (agonist, full agonist; pKi 6.9-8.7; human; PMID 15476669, 15267242, 7775460, 9920286, 9179373, 14662005)
5. A2B receptor [Adora2b] (agonist, non-selective; pKi 5.7; mouse)
6. A2B receptor [ADORA2B] (agonist, full agonist; pKi 5.7-6.9; human; PMID 16219300, 15267242, 10496952, 11266650, 11093773, 15194002, 14662005)
7. A3 receptor [Adora3] (agonist, full agonist, non-selective; pKi 6.6-6.9; rat; PMID 7929142)
8. A3 receptor [ADORA3] (agonist, full agonist; pKi 7.5-8.4; human; PMID 8234299, 15476669, 10779381, 15267242, 9364471, 14662005)